D-fructofuranosyl-26-D-glucopyranosides (cpd26834) in ModelSEED biochemistry

formula C54H91O46R, charge 0; SMILES *OC[C@@]1(OC[C@@]2(OC[C@@]3(OC[C@@]4(OC[C@@]5(OC[C@@]6(OC[C@@]7(O[C@H]8O[C@H](CO[C@]9(CO)O[C@H](CO)[C@@H](O)[C@@H]9O)[C@@H](O)[C@H](O)[C@H]8O)O[C@H](CO)[C@@H](O)[C@@H]7O)O[C@H](CO)[C@@H](O)[C@@H]6O)O[C@H](CO)[C@@H](O)[C@@H]5O)O[C@H](CO)[C@@H](O)[C@@H]4O)O[C@H](CO)[C@@H](O)[C@@H]3O)O[C@H](CO)[C@@H](O)[C@@H]2O)O[C@H](CO)[C@@H](O)[C@@H]1O

Synonyms: [1-beta-D-fructofuranosyl-(2->1)](n)-[beta-D-fructofuranosyl-(2->6)]-alpha-D-glucopyranoside

MetaCyc D-fructofuranosyl-26-D-glucopyranosides

Formed in:
- D-fructofuranosyl-2-1-D-glucopyranosides <=> D-fructofuranosyl-26-D-glucopyranosides (rxn17588, EC 2.4.1.243)
- Inulin <=> D-fructofuranosyl-26-D-glucopyranosides (rxn43687)